Class: voltage-gated ion channel

Members:
- Nav1.1: SCN1A (sodium voltage-gated channel alpha subunit 1)
- Nav1.2: SCN2A (sodium voltage-gated channel alpha subunit 2)
- Nav1.3: SCN3A (sodium voltage-gated channel alpha subunit 3)
- Nav1.4: SCN4A (sodium voltage-gated channel alpha subunit 4)
- Nav1.5: SCN5A (sodium voltage-gated channel alpha subunit 5)
- Nav1.6: SCN8A (sodium voltage-gated channel alpha subunit 8)
- Nav1.7: SCN9A (sodium voltage-gated channel alpha subunit 9)
- Nav1.8: SCN10A (sodium voltage-gated channel alpha subunit 10)
- Nav1.9: SCN11A (sodium voltage-gated channel alpha subunit 11)

Target family: Voltage-gated sodium channels (NaV)